Kinetic measurements of one enzymatic reaction
Triticum aestivum: caffeate O-methyltransferase (EC 2.1.1.68), OMT2 (Q38J50). Source: Characterization of a caffeic acid 3-O-methyltransferase from wheat and its function in lignin biosynthesis (PMID 17976886).
  - forward direction; rate law Michaelis-Menten; recombinant; 30 °C; Vmax 1.56e-06 ± 1.1e-07 katal g^-1, Km(5-Hydroxyconiferaldehyde) 1.731e-05 ± 1.56e-06 M, kcat/Km(5-Hydroxyconiferaldehyde) 3.675e+06 M^-1 s^-1

Reaction: S-Adenosyl-L-methionine + 5-Hydroxyconiferaldehyde <-> S-Adenosyl-L-homocysteine + Sinapoyl aldehyde (SABIO-RK)